(9Z)-hexadecenoyl-[ACP] (cpd42080) in ModelSEED biochemistry

Formed in:
- NADH + H+ + (2E,9Z)-hexadecadienoyl-[ACP] <=> NAD + (9Z)-hexadecenoyl-[ACP] (rxn53786)
Consumed in:
- kdo2-lipid iva + (9Z)-hexadecenoyl-[ACP] <=> ACP + KDO2-(palmitoleoyl)-lipid IVA (rxn51842)
- H+ + Malonyl-acyl-carrierprotein- + (9Z)-hexadecenoyl-[ACP] <=> CO2 + ACP + 3-oxo-(11Z)-octadecenoyl-[ACP] (rxn53813)
- (9Z)-hexadecenoyl-[ACP] + L-lysyl-[protein] <=> H+ + ACP + N(6)-[(9Z)-hexadecenoyl]-L-lysyl-[protein] (rxn56967)